N-homo-methionine (cpd36675) in ModelSEED biochemistry

formula C5H11NO2RS, charge 0; SMILES CS*CC[C@H]([NH3+])C(=O)[O-]

MetaCyc N-homo-methionine

Consumed in:
- 2 O2 + 2 Reduced flavin + N-homo-methionine <=> 3 H2O + CO2 + 2 H+ + 2 Flavin + CPD-19472 (rxn45260)
- O2 + Reduced flavin + N-homo-methionine <=> H2O + 2 H+ + Flavin + N-hydroxy-n-homo-methionine (rxn47304)